Abcc1 mouse PMID:11238654
GO-CAM causal activity model. Organism: Mus musculus.
Gene products: Abcc1, Ltc4s

Steps, upstream to downstream:
1. activity of Abcc1 [PMID 11238654]
   is causally upstream of or within step 2 (defense response to Gram-positive bacterium) [PMID 11238654]

2. defense response to Gram-positive bacterium
   occurs in: lung [PMID 11238654]

3. activity of Abcc1 [PMID 11238654]
   is causally upstream of or within leukotriene metabolic process [PMID 11238654]

4. activity of Abcc1 [PMID 11238654]
   is causally upstream of or within step 5 (inflammatory response) [PMID 11238654]

5. inflammatory response
   occurs in: lung [PMID 11238654]

6. activity of Abcc1 [PMID 11238654]
   is causally upstream of or within step 7 (regulation of catalytic activity) [PMID 11238654]

7. regulation of catalytic activity
   input: Ltc4s [PMID 11238654]

8. activity of Abcc1 [PMID 11238654]
   is causally upstream of or within step 9 (leukotriene biosynthetic process) [PMID 11238654]

9. leukotriene biosynthetic process
   input: leukotriene C4 [PMID 11238654]